fatty acid binding protein 3
Class: protein
Family: Fatty acid-binding proteins
Genes: human FABP3; mouse Fabp3; rat Fabp3

Ligands:
compound 13 [PMID: 17502136] (inhibitor, inhibition; pKi 8.4; human; PMID 17502136)